Reaction: sn-glycero-3-phospho-(1'-rac-glycerol) + octadecanoate = 1-Acyl-sn-glycero-3-phosphoglycerol octadecanoyl + H2O
Not balanced or not checked.

The same reaction in each source database:
- ModelSEED: H2O + 1-Acyl-sn-glycero-3-phosphoglycerol octadecanoyl = H+ + ocdca + Glycerophosphoglycerol

Names: Lysophospholipase L1 (2-acylglycerophosphoglycerol, n-C18:0) (periplasm); LPLIPAL1G180pp; Lysophospholipase L1 (2-acylglycerophosphoglycerol, n-C18:0); lysophospholipase
EC numbers: 3.1.1.5 (lysophospholipase)
Source identifiers: ModelSEED rxn08815
MetaNetX MNXR135859
